Glycosphingolipids in Filamentous Fungi: Biological Roles and Potential Applications in Cosmetics and Health Foods
Glycosphingolipids in Filamentous Fungi: Biological Roles and Potential Applications in Cosmetics and Health Foods. Chunmiao Jiang, et al. Front Microbiol. 2021;12:690211. PMC8341767, F2

Reorganized biosynthetic pathway of glycosphingolipid in filamentous fungi. The first part (I) involves two key enzyme-catalyzed reactions and is the starting point and common to neutral and acidic GSL synthesis. The second part (II) represents the biosynthetic pathway of neutral GSLs (GlcCer and GalCer) from DhSph including four enzyme-catalyzed reactions. GlcCer and GalCer are the final products of neutral GSL pathway in filamentous fungi. The third part (III) is the biosynthetic process of acidic GSLs, including the production of IPC, MIPC, and M(IP)2C, which also starts from DhSph and includes three enzyme-catalyzed reactions. IPCs, used as building blocks for more complex molecules, are further modified upon addition of mannose and a second inositol phosphate group to generate MIPC and M(IP)2C. Red texts represent genes or relative enzymes involved in the GSL pathway. Blue texts indicate the inhibitors of the specific enzyme in the biosynthetic steps.
